1-Methyl-3-isobutylxanthine (part 18 of 34)
Homo sapiens, Comparative Toxicogenomics Database, MeSH D015056

- [INS protein co-treated with Dexamethasone co-treated with 1-Methyl-3-isobutylxanthine co-treated with Indomethacin co-treated with bisphenol A] results in increased expression of MANBA mRNA (PMID 28628672)
- [INS protein co-treated with Dexamethasone co-treated with 1-Methyl-3-isobutylxanthine co-treated with Indomethacin co-treated with bisphenol A] results in increased expression of MANF mRNA (PMID 28628672)
- [INS protein co-treated with Dexamethasone co-treated with 1-Methyl-3-isobutylxanthine co-treated with Indomethacin co-treated with bisphenol A] results in increased expression of MAP1LC3BP1 mRNA (PMID 28628672)
- [INS protein co-treated with Dexamethasone co-treated with 1-Methyl-3-isobutylxanthine co-treated with Indomethacin co-treated with bisphenol A] results in increased expression of MAP1LC3C mRNA (PMID 28628672)
- [INS protein co-treated with Dexamethasone co-treated with 1-Methyl-3-isobutylxanthine co-treated with Indomethacin co-treated with bisphenol A] results in increased expression of MAP2K5 mRNA (PMID 28628672)
- [INS protein co-treated with Dexamethasone co-treated with 1-Methyl-3-isobutylxanthine co-treated with Indomethacin co-treated with bisphenol A] results in increased expression of MAP3K20 mRNA (PMID 28628672)
- [INS protein co-treated with Dexamethasone co-treated with 1-Methyl-3-isobutylxanthine co-treated with Indomethacin co-treated with bisphenol A] results in increased expression of MAPKAP1 mRNA (PMID 28628672)
- [INS protein co-treated with Dexamethasone co-treated with 1-Methyl-3-isobutylxanthine co-treated with Indomethacin co-treated with bisphenol A] results in increased expression of MARCKSL1 mRNA (PMID 28628672)
- [INS protein co-treated with Dexamethasone co-treated with 1-Methyl-3-isobutylxanthine co-treated with Indomethacin co-treated with bisphenol A] results in increased expression of MARCKS mRNA (PMID 28628672)
- [INS protein co-treated with Dexamethasone co-treated with 1-Methyl-3-isobutylxanthine co-treated with Indomethacin co-treated with bisphenol A] results in increased expression of MATN2 mRNA (PMID 28628672)
- [INS protein co-treated with Dexamethasone co-treated with 1-Methyl-3-isobutylxanthine co-treated with Indomethacin co-treated with bisphenol A] results in increased expression of MBTPS1 mRNA (PMID 28628672)
- [INS protein co-treated with Dexamethasone co-treated with 1-Methyl-3-isobutylxanthine co-treated with Indomethacin co-treated with bisphenol A] results in increased expression of MCEE mRNA (PMID 28628672)
- [INS protein co-treated with Dexamethasone co-treated with 1-Methyl-3-isobutylxanthine co-treated with Indomethacin co-treated with bisphenol A] results in increased expression of MCF2L mRNA (PMID 28628672)
- [INS protein co-treated with Dexamethasone co-treated with 1-Methyl-3-isobutylxanthine co-treated with Indomethacin co-treated with bisphenol A] results in increased expression of MDGA1 mRNA (PMID 28628672)
- [INS protein co-treated with Dexamethasone co-treated with 1-Methyl-3-isobutylxanthine co-treated with Indomethacin co-treated with bisphenol A] results in increased expression of MDM1 mRNA (PMID 28628672)
- [INS protein co-treated with Dexamethasone co-treated with 1-Methyl-3-isobutylxanthine co-treated with Indomethacin co-treated with bisphenol A] results in increased expression of MED14OS mRNA (PMID 28628672)
- [INS protein co-treated with Dexamethasone co-treated with 1-Methyl-3-isobutylxanthine co-treated with Indomethacin co-treated with bisphenol A] results in increased expression of MED18 mRNA (PMID 28628672)
- [INS protein co-treated with Dexamethasone co-treated with 1-Methyl-3-isobutylxanthine co-treated with Indomethacin co-treated with bisphenol A] results in increased expression of MED26 mRNA (PMID 28628672)
- [INS protein co-treated with Dexamethasone co-treated with 1-Methyl-3-isobutylxanthine co-treated with Indomethacin co-treated with bisphenol A] results in increased expression of MEF2C mRNA (PMID 28628672)
- [INS protein co-treated with Dexamethasone co-treated with 1-Methyl-3-isobutylxanthine co-treated with Indomethacin co-treated with bisphenol A] results in increased expression of MEIS3 mRNA (PMID 28628672)
- [INS protein co-treated with Dexamethasone co-treated with 1-Methyl-3-isobutylxanthine co-treated with Indomethacin co-treated with bisphenol A] results in increased expression of MFAP4 mRNA (PMID 28628672)
- [INS protein co-treated with Dexamethasone co-treated with 1-Methyl-3-isobutylxanthine co-treated with Indomethacin co-treated with bisphenol A] results in increased expression of MGARP mRNA (PMID 28628672)
- [INS protein co-treated with Dexamethasone co-treated with 1-Methyl-3-isobutylxanthine co-treated with Indomethacin co-treated with bisphenol A] results in increased expression of MGP mRNA (PMID 28628672)
- [INS protein co-treated with Dexamethasone co-treated with 1-Methyl-3-isobutylxanthine co-treated with Indomethacin co-treated with bisphenol A] results in increased expression of MIER1 mRNA (PMID 28628672)
- [INS protein co-treated with Dexamethasone co-treated with 1-Methyl-3-isobutylxanthine co-treated with Indomethacin co-treated with bisphenol A] results in increased expression of MIF4GD mRNA (PMID 28628672)
- [INS protein co-treated with Dexamethasone co-treated with 1-Methyl-3-isobutylxanthine co-treated with Indomethacin co-treated with bisphenol A] results in increased expression of MIR1915HG mRNA (PMID 28628672)
- [INS protein co-treated with Dexamethasone co-treated with 1-Methyl-3-isobutylxanthine co-treated with Indomethacin co-treated with bisphenol A] results in increased expression of MIS12 mRNA (PMID 28628672)
- [INS protein co-treated with Dexamethasone co-treated with 1-Methyl-3-isobutylxanthine co-treated with Indomethacin co-treated with bisphenol A] results in increased expression of MKRN1 mRNA (PMID 28628672)
- [INS protein co-treated with Dexamethasone co-treated with 1-Methyl-3-isobutylxanthine co-treated with Indomethacin co-treated with bisphenol A] results in increased expression of MMD mRNA (PMID 28628672)
- [INS protein co-treated with Dexamethasone co-treated with 1-Methyl-3-isobutylxanthine co-treated with Indomethacin co-treated with bisphenol A] results in increased expression of MMP19 mRNA (PMID 28628672)
- [INS protein co-treated with Dexamethasone co-treated with 1-Methyl-3-isobutylxanthine co-treated with Indomethacin co-treated with bisphenol A] results in increased expression of MOB3B mRNA (PMID 28628672)
- [INS protein co-treated with Dexamethasone co-treated with 1-Methyl-3-isobutylxanthine co-treated with Indomethacin co-treated with bisphenol A] results in increased expression of MOSPD3 mRNA (PMID 28628672)
- [INS protein co-treated with Dexamethasone co-treated with 1-Methyl-3-isobutylxanthine co-treated with Indomethacin co-treated with bisphenol A] results in increased expression of MPPE1 mRNA (PMID 28628672)
- [INS protein co-treated with Dexamethasone co-treated with 1-Methyl-3-isobutylxanthine co-treated with Indomethacin co-treated with bisphenol A] results in increased expression of MRPL34 mRNA (PMID 28628672)
- [INS protein co-treated with Dexamethasone co-treated with 1-Methyl-3-isobutylxanthine co-treated with Indomethacin co-treated with bisphenol A] results in increased expression of MSRB2 mRNA (PMID 28628672)
- [INS protein co-treated with Dexamethasone co-treated with 1-Methyl-3-isobutylxanthine co-treated with Indomethacin co-treated with bisphenol A] results in increased expression of MTMR12 mRNA (PMID 28628672)
- [INS protein co-treated with Dexamethasone co-treated with 1-Methyl-3-isobutylxanthine co-treated with Indomethacin co-treated with bisphenol A] results in increased expression of MTURN mRNA (PMID 28628672)
- [INS protein co-treated with Dexamethasone co-treated with 1-Methyl-3-isobutylxanthine co-treated with Indomethacin co-treated with bisphenol A] results in increased expression of MXRA5 mRNA (PMID 28628672)
- [INS protein co-treated with Dexamethasone co-treated with 1-Methyl-3-isobutylxanthine co-treated with Indomethacin co-treated with bisphenol A] results in increased expression of MYO1D mRNA (PMID 28628672)
- [INS protein co-treated with Dexamethasone co-treated with 1-Methyl-3-isobutylxanthine co-treated with Indomethacin co-treated with bisphenol A] results in increased expression of N6AMT2 mRNA (PMID 28628672)
- [INS protein co-treated with Dexamethasone co-treated with 1-Methyl-3-isobutylxanthine co-treated with Indomethacin co-treated with bisphenol A] results in increased expression of NAA30 mRNA (PMID 28628672)
- [INS protein co-treated with Dexamethasone co-treated with 1-Methyl-3-isobutylxanthine co-treated with Indomethacin co-treated with bisphenol A] results in increased expression of NABP1 mRNA (PMID 28628672)
- [INS protein co-treated with Dexamethasone co-treated with 1-Methyl-3-isobutylxanthine co-treated with Indomethacin co-treated with bisphenol A] results in increased expression of NANOS1 mRNA (PMID 28628672)
- [INS protein co-treated with Dexamethasone co-treated with 1-Methyl-3-isobutylxanthine co-treated with Indomethacin co-treated with bisphenol A] results in increased expression of NAP1L1 mRNA (PMID 28628672)
- [INS protein co-treated with Dexamethasone co-treated with 1-Methyl-3-isobutylxanthine co-treated with Indomethacin co-treated with bisphenol A] results in increased expression of NAP1L3 mRNA (PMID 28628672)
- [INS protein co-treated with Dexamethasone co-treated with 1-Methyl-3-isobutylxanthine co-treated with Indomethacin co-treated with bisphenol A] results in increased expression of ND6 mRNA (PMID 28628672)
- [INS protein co-treated with Dexamethasone co-treated with 1-Methyl-3-isobutylxanthine co-treated with Indomethacin co-treated with bisphenol A] results in increased expression of NDN mRNA (PMID 28628672)
- [INS protein co-treated with Dexamethasone co-treated with 1-Methyl-3-isobutylxanthine co-treated with Indomethacin co-treated with bisphenol A] results in increased expression of NDUFC2 mRNA (PMID 28628672)
- [INS protein co-treated with Dexamethasone co-treated with 1-Methyl-3-isobutylxanthine co-treated with Indomethacin co-treated with bisphenol A] results in increased expression of NEK9 mRNA (PMID 28628672)
- [INS protein co-treated with Dexamethasone co-treated with 1-Methyl-3-isobutylxanthine co-treated with Indomethacin co-treated with bisphenol A] results in increased expression of NELFA mRNA (PMID 28628672)
- [INS protein co-treated with Dexamethasone co-treated with 1-Methyl-3-isobutylxanthine co-treated with Indomethacin co-treated with bisphenol A] results in increased expression of NFE2L1 mRNA (PMID 28628672)
- [INS protein co-treated with Dexamethasone co-treated with 1-Methyl-3-isobutylxanthine co-treated with Indomethacin co-treated with bisphenol A] results in increased expression of NFKBIA mRNA (PMID 28628672)
- [INS protein co-treated with Dexamethasone co-treated with 1-Methyl-3-isobutylxanthine co-treated with Indomethacin co-treated with bisphenol A] results in increased expression of NFYB mRNA (PMID 28628672)
- [INS protein co-treated with Dexamethasone co-treated with 1-Methyl-3-isobutylxanthine co-treated with Indomethacin co-treated with bisphenol A] results in increased expression of NGFR mRNA (PMID 28628672)
- [INS protein co-treated with Dexamethasone co-treated with 1-Methyl-3-isobutylxanthine co-treated with Indomethacin co-treated with bisphenol A] results in increased expression of NHLRC3 mRNA (PMID 28628672)
- [INS protein co-treated with Dexamethasone co-treated with 1-Methyl-3-isobutylxanthine co-treated with Indomethacin co-treated with bisphenol A] results in increased expression of NICN1 mRNA (PMID 28628672)
- [INS protein co-treated with Dexamethasone co-treated with 1-Methyl-3-isobutylxanthine co-treated with Indomethacin co-treated with bisphenol A] results in increased expression of NLE1 mRNA (PMID 28628672)
- [INS protein co-treated with Dexamethasone co-treated with 1-Methyl-3-isobutylxanthine co-treated with Indomethacin co-treated with bisphenol A] results in increased expression of NMT1 mRNA (PMID 28628672)
- [INS protein co-treated with Dexamethasone co-treated with 1-Methyl-3-isobutylxanthine co-treated with Indomethacin co-treated with bisphenol A] results in increased expression of NRN1 mRNA (PMID 28628672)
- [INS protein co-treated with Dexamethasone co-treated with 1-Methyl-3-isobutylxanthine co-treated with Indomethacin co-treated with bisphenol A] results in increased expression of NRP1 mRNA (PMID 28628672)
- [INS protein co-treated with Dexamethasone co-treated with 1-Methyl-3-isobutylxanthine co-treated with Indomethacin co-treated with bisphenol A] results in increased expression of NRP2 mRNA (PMID 28628672)
- [INS protein co-treated with Dexamethasone co-treated with 1-Methyl-3-isobutylxanthine co-treated with Indomethacin co-treated with bisphenol A] results in increased expression of NTHL1 mRNA (PMID 28628672)
- [INS protein co-treated with Dexamethasone co-treated with 1-Methyl-3-isobutylxanthine co-treated with Indomethacin co-treated with bisphenol A] results in increased expression of NTN1 mRNA (PMID 28628672)
- [INS protein co-treated with Dexamethasone co-treated with 1-Methyl-3-isobutylxanthine co-treated with Indomethacin co-treated with bisphenol A] results in increased expression of NUDCD2 mRNA (PMID 28628672)
- [INS protein co-treated with Dexamethasone co-treated with 1-Methyl-3-isobutylxanthine co-treated with Indomethacin co-treated with bisphenol A] results in increased expression of NUDT16 mRNA (PMID 28628672)
- [INS protein co-treated with Dexamethasone co-treated with 1-Methyl-3-isobutylxanthine co-treated with Indomethacin co-treated with bisphenol A] results in increased expression of NUDT4 mRNA (PMID 28628672)
- [INS protein co-treated with Dexamethasone co-treated with 1-Methyl-3-isobutylxanthine co-treated with Indomethacin co-treated with bisphenol A] results in increased expression of NUDT6 mRNA (PMID 28628672)
- [INS protein co-treated with Dexamethasone co-treated with 1-Methyl-3-isobutylxanthine co-treated with Indomethacin co-treated with bisphenol A] results in increased expression of NUP155 mRNA (PMID 28628672)
- [INS protein co-treated with Dexamethasone co-treated with 1-Methyl-3-isobutylxanthine co-treated with Indomethacin co-treated with bisphenol A] results in increased expression of NUP37 mRNA (PMID 28628672)
- [INS protein co-treated with Dexamethasone co-treated with 1-Methyl-3-isobutylxanthine co-treated with Indomethacin co-treated with bisphenol A] results in increased expression of NUP43 mRNA (PMID 28628672)
- [INS protein co-treated with Dexamethasone co-treated with 1-Methyl-3-isobutylxanthine co-treated with Indomethacin co-treated with bisphenol A] results in increased expression of OBI1 mRNA (PMID 28628672)
- [INS protein co-treated with Dexamethasone co-treated with 1-Methyl-3-isobutylxanthine co-treated with Indomethacin co-treated with bisphenol A] results in increased expression of OGN mRNA (PMID 28628672)
- [INS protein co-treated with Dexamethasone co-treated with 1-Methyl-3-isobutylxanthine co-treated with Indomethacin co-treated with bisphenol A] results in increased expression of OLFML1 mRNA (PMID 28628672)
- [INS protein co-treated with Dexamethasone co-treated with 1-Methyl-3-isobutylxanthine co-treated with Indomethacin co-treated with bisphenol A] results in increased expression of OLFML3 mRNA (PMID 28628672)
- [INS protein co-treated with Dexamethasone co-treated with 1-Methyl-3-isobutylxanthine co-treated with Indomethacin co-treated with bisphenol A] results in increased expression of OMD mRNA (PMID 28628672)
- [INS protein co-treated with Dexamethasone co-treated with 1-Methyl-3-isobutylxanthine co-treated with Indomethacin co-treated with bisphenol A] results in increased expression of OR7E13P mRNA (PMID 28628672)
- [INS protein co-treated with Dexamethasone co-treated with 1-Methyl-3-isobutylxanthine co-treated with Indomethacin co-treated with bisphenol A] results in increased expression of ORMDL1 mRNA (PMID 28628672)
- [INS protein co-treated with Dexamethasone co-treated with 1-Methyl-3-isobutylxanthine co-treated with Indomethacin co-treated with bisphenol A] results in increased expression of ORMDL3 mRNA (PMID 28628672)
- [INS protein co-treated with Dexamethasone co-treated with 1-Methyl-3-isobutylxanthine co-treated with Indomethacin co-treated with bisphenol A] results in increased expression of OS9 mRNA (PMID 28628672)
- [INS protein co-treated with Dexamethasone co-treated with 1-Methyl-3-isobutylxanthine co-treated with Indomethacin co-treated with bisphenol A] results in increased expression of P4HTM mRNA (PMID 28628672)
- [INS protein co-treated with Dexamethasone co-treated with 1-Methyl-3-isobutylxanthine co-treated with Indomethacin co-treated with bisphenol A] results in increased expression of PAIP1 mRNA (PMID 28628672)
- [INS protein co-treated with Dexamethasone co-treated with 1-Methyl-3-isobutylxanthine co-treated with Indomethacin co-treated with bisphenol A] results in increased expression of PAIP2B mRNA (PMID 28628672)
- [INS protein co-treated with Dexamethasone co-treated with 1-Methyl-3-isobutylxanthine co-treated with Indomethacin co-treated with bisphenol A] results in increased expression of PAIP2 mRNA (PMID 28628672)
- [INS protein co-treated with Dexamethasone co-treated with 1-Methyl-3-isobutylxanthine co-treated with Indomethacin co-treated with bisphenol A] results in increased expression of PAPOLG mRNA (PMID 28628672)
- [INS protein co-treated with Dexamethasone co-treated with 1-Methyl-3-isobutylxanthine co-treated with Indomethacin co-treated with bisphenol A] results in increased expression of PARD3 mRNA (PMID 28628672)
- [INS protein co-treated with Dexamethasone co-treated with 1-Methyl-3-isobutylxanthine co-treated with Indomethacin co-treated with bisphenol A] results in increased expression of PARP3 mRNA (PMID 28628672)
- [INS protein co-treated with Dexamethasone co-treated with 1-Methyl-3-isobutylxanthine co-treated with Indomethacin co-treated with bisphenol A] results in increased expression of PAX7 mRNA (PMID 28628672)
- [INS protein co-treated with Dexamethasone co-treated with 1-Methyl-3-isobutylxanthine co-treated with Indomethacin co-treated with bisphenol A] results in increased expression of PAXX mRNA (PMID 28628672)
- [INS protein co-treated with Dexamethasone co-treated with 1-Methyl-3-isobutylxanthine co-treated with Indomethacin co-treated with bisphenol A] results in increased expression of PCOLCE mRNA (PMID 28628672)
- [INS protein co-treated with Dexamethasone co-treated with 1-Methyl-3-isobutylxanthine co-treated with Indomethacin co-treated with bisphenol A] results in increased expression of PCSK9 mRNA (PMID 28628672)
- [INS protein co-treated with Dexamethasone co-treated with 1-Methyl-3-isobutylxanthine co-treated with Indomethacin co-treated with bisphenol A] results in increased expression of PCYOX1 mRNA (PMID 28628672)
- [INS protein co-treated with Dexamethasone co-treated with 1-Methyl-3-isobutylxanthine co-treated with Indomethacin co-treated with bisphenol A] results in increased expression of PDE1A mRNA (PMID 28628672)
- [INS protein co-treated with Dexamethasone co-treated with 1-Methyl-3-isobutylxanthine co-treated with Indomethacin co-treated with bisphenol A] results in increased expression of PDE4A mRNA (PMID 28628672)
- [INS protein co-treated with Dexamethasone co-treated with 1-Methyl-3-isobutylxanthine co-treated with Indomethacin co-treated with bisphenol A] results in increased expression of PDGFRA mRNA (PMID 28628672)
- [INS protein co-treated with Dexamethasone co-treated with 1-Methyl-3-isobutylxanthine co-treated with Indomethacin co-treated with bisphenol A] results in increased expression of PDK4 mRNA (PMID 28628672)
- [INS protein co-treated with Dexamethasone co-treated with 1-Methyl-3-isobutylxanthine co-treated with Indomethacin co-treated with bisphenol A] results in increased expression of PDLIM1 mRNA (PMID 28628672)
- [INS protein co-treated with Dexamethasone co-treated with 1-Methyl-3-isobutylxanthine co-treated with Indomethacin co-treated with bisphenol A] results in increased expression of PDPN mRNA (PMID 28628672)
- [INS protein co-treated with Dexamethasone co-treated with 1-Methyl-3-isobutylxanthine co-treated with Indomethacin co-treated with bisphenol A] results in increased expression of PDZRN3 mRNA (PMID 28628672)
- [INS protein co-treated with Dexamethasone co-treated with 1-Methyl-3-isobutylxanthine co-treated with Indomethacin co-treated with bisphenol A] results in increased expression of PER2 mRNA (PMID 28628672)
- [INS protein co-treated with Dexamethasone co-treated with 1-Methyl-3-isobutylxanthine co-treated with Indomethacin co-treated with bisphenol A] results in increased expression of PEX11A mRNA (PMID 28628672)
- [INS protein co-treated with Dexamethasone co-treated with 1-Methyl-3-isobutylxanthine co-treated with Indomethacin co-treated with bisphenol A] results in increased expression of PEX13 mRNA (PMID 28628672)
- [INS protein co-treated with Dexamethasone co-treated with 1-Methyl-3-isobutylxanthine co-treated with Indomethacin co-treated with bisphenol A] results in increased expression of PGAP3 mRNA (PMID 28628672)
- [INS protein co-treated with Dexamethasone co-treated with 1-Methyl-3-isobutylxanthine co-treated with Indomethacin co-treated with bisphenol A] results in increased expression of PGGT1B mRNA (PMID 28628672)
- [INS protein co-treated with Dexamethasone co-treated with 1-Methyl-3-isobutylxanthine co-treated with Indomethacin co-treated with bisphenol A] results in increased expression of PHF2 mRNA (PMID 28628672)
- [INS protein co-treated with Dexamethasone co-treated with 1-Methyl-3-isobutylxanthine co-treated with Indomethacin co-treated with bisphenol A] results in increased expression of PHOSPHO2 mRNA (PMID 28628672)
- [INS protein co-treated with Dexamethasone co-treated with 1-Methyl-3-isobutylxanthine co-treated with Indomethacin co-treated with bisphenol A] results in increased expression of PID1 mRNA (PMID 28628672)
- [INS protein co-treated with Dexamethasone co-treated with 1-Methyl-3-isobutylxanthine co-treated with Indomethacin co-treated with bisphenol A] results in increased expression of PIEZO2 mRNA (PMID 28628672)
- [INS protein co-treated with Dexamethasone co-treated with 1-Methyl-3-isobutylxanthine co-treated with Indomethacin co-treated with bisphenol A] results in increased expression of PIGF mRNA (PMID 28628672)
- [INS protein co-treated with Dexamethasone co-treated with 1-Methyl-3-isobutylxanthine co-treated with Indomethacin co-treated with bisphenol A] results in increased expression of PIGH mRNA (PMID 28628672)
- [INS protein co-treated with Dexamethasone co-treated with 1-Methyl-3-isobutylxanthine co-treated with Indomethacin co-treated with bisphenol A] results in increased expression of PIGQ mRNA (PMID 28628672)
- [INS protein co-treated with Dexamethasone co-treated with 1-Methyl-3-isobutylxanthine co-treated with Indomethacin co-treated with bisphenol A] results in increased expression of PIGS mRNA (PMID 28628672)
- [INS protein co-treated with Dexamethasone co-treated with 1-Methyl-3-isobutylxanthine co-treated with Indomethacin co-treated with bisphenol A] results in increased expression of PIK3C2B mRNA (PMID 28628672)
- [INS protein co-treated with Dexamethasone co-treated with 1-Methyl-3-isobutylxanthine co-treated with Indomethacin co-treated with bisphenol A] results in increased expression of PIK3R1 mRNA (PMID 28628672)
- [INS protein co-treated with Dexamethasone co-treated with 1-Methyl-3-isobutylxanthine co-treated with Indomethacin co-treated with bisphenol A] results in increased expression of PLA2G4C mRNA (PMID 28628672)
- [INS protein co-treated with Dexamethasone co-treated with 1-Methyl-3-isobutylxanthine co-treated with Indomethacin co-treated with bisphenol A] results in increased expression of PLAU mRNA (PMID 28628672)
- [INS protein co-treated with Dexamethasone co-treated with 1-Methyl-3-isobutylxanthine co-treated with Indomethacin co-treated with bisphenol A] results in increased expression of PLCD3 mRNA (PMID 28628672)
- [INS protein co-treated with Dexamethasone co-treated with 1-Methyl-3-isobutylxanthine co-treated with Indomethacin co-treated with bisphenol A] results in increased expression of PLEKHF1 mRNA (PMID 28628672)
- [INS protein co-treated with Dexamethasone co-treated with 1-Methyl-3-isobutylxanthine co-treated with Indomethacin co-treated with bisphenol A] results in increased expression of PLPP3 mRNA (PMID 28628672)
- [INS protein co-treated with Dexamethasone co-treated with 1-Methyl-3-isobutylxanthine co-treated with Indomethacin co-treated with bisphenol A] results in increased expression of PLSCR4 mRNA (PMID 28628672)
- [INS protein co-treated with Dexamethasone co-treated with 1-Methyl-3-isobutylxanthine co-treated with Indomethacin co-treated with bisphenol A] results in increased expression of PLTP mRNA (PMID 28628672)
- [INS protein co-treated with Dexamethasone co-treated with 1-Methyl-3-isobutylxanthine co-treated with Indomethacin co-treated with bisphenol A] results in increased expression of PMP22 mRNA (PMID 28628672)
- [INS protein co-treated with Dexamethasone co-treated with 1-Methyl-3-isobutylxanthine co-treated with Indomethacin co-treated with bisphenol A] results in increased expression of PODN mRNA (PMID 28628672)
- [INS protein co-treated with Dexamethasone co-treated with 1-Methyl-3-isobutylxanthine co-treated with Indomethacin co-treated with bisphenol A] results in increased expression of POGLUT2 mRNA (PMID 28628672)
- [INS protein co-treated with Dexamethasone co-treated with 1-Methyl-3-isobutylxanthine co-treated with Indomethacin co-treated with bisphenol A] results in increased expression of POLR2J2 mRNA (PMID 28628672)
- [INS protein co-treated with Dexamethasone co-treated with 1-Methyl-3-isobutylxanthine co-treated with Indomethacin co-treated with bisphenol A] results in increased expression of POMGNT2 mRNA (PMID 28628672)
- [INS protein co-treated with Dexamethasone co-treated with 1-Methyl-3-isobutylxanthine co-treated with Indomethacin co-treated with bisphenol A] results in increased expression of PPAP2A mRNA (PMID 28628672)
- [INS protein co-treated with Dexamethasone co-treated with 1-Methyl-3-isobutylxanthine co-treated with Indomethacin co-treated with bisphenol A] results in increased expression of PPIC mRNA (PMID 28628672)
- [INS protein co-treated with Dexamethasone co-treated with 1-Methyl-3-isobutylxanthine co-treated with Indomethacin co-treated with bisphenol A] results in increased expression of PPM1B mRNA (PMID 28628672)
- [INS protein co-treated with Dexamethasone co-treated with 1-Methyl-3-isobutylxanthine co-treated with Indomethacin co-treated with bisphenol A] results in increased expression of PPM1D mRNA (PMID 28628672)
- [INS protein co-treated with Dexamethasone co-treated with 1-Methyl-3-isobutylxanthine co-treated with Indomethacin co-treated with bisphenol A] results in increased expression of PPP1CB mRNA (PMID 28628672)
- [INS protein co-treated with Dexamethasone co-treated with 1-Methyl-3-isobutylxanthine co-treated with Indomethacin co-treated with bisphenol A] results in increased expression of PPP1R1A mRNA (PMID 28628672)
- [INS protein co-treated with Dexamethasone co-treated with 1-Methyl-3-isobutylxanthine co-treated with Indomethacin co-treated with bisphenol A] results in increased expression of PPP1R1C mRNA (PMID 28628672)
- [INS protein co-treated with Dexamethasone co-treated with 1-Methyl-3-isobutylxanthine co-treated with Indomethacin co-treated with bisphenol A] results in increased expression of PPP1R9B mRNA (PMID 28628672)
- [INS protein co-treated with Dexamethasone co-treated with 1-Methyl-3-isobutylxanthine co-treated with Indomethacin co-treated with bisphenol A] results in increased expression of PRDM11 mRNA (PMID 28628672)
- [INS protein co-treated with Dexamethasone co-treated with 1-Methyl-3-isobutylxanthine co-treated with Indomethacin co-treated with bisphenol A] results in increased expression of PRDM2 mRNA (PMID 28628672)
- [INS protein co-treated with Dexamethasone co-treated with 1-Methyl-3-isobutylxanthine co-treated with Indomethacin co-treated with bisphenol A] results in increased expression of PRICKLE2 mRNA (PMID 28628672)
- [INS protein co-treated with Dexamethasone co-treated with 1-Methyl-3-isobutylxanthine co-treated with Indomethacin co-treated with bisphenol A] results in increased expression of PRIM2 mRNA (PMID 28628672)
- [INS protein co-treated with Dexamethasone co-treated with 1-Methyl-3-isobutylxanthine co-treated with Indomethacin co-treated with bisphenol A] results in increased expression of PRKACG mRNA (PMID 28628672)
- [INS protein co-treated with Dexamethasone co-treated with 1-Methyl-3-isobutylxanthine co-treated with Indomethacin co-treated with bisphenol A] results in increased expression of PRKG1 mRNA (PMID 28628672)
- [INS protein co-treated with Dexamethasone co-treated with 1-Methyl-3-isobutylxanthine co-treated with Indomethacin co-treated with bisphenol A] results in increased expression of PROCR mRNA (PMID 28628672)
- [INS protein co-treated with Dexamethasone co-treated with 1-Methyl-3-isobutylxanthine co-treated with Indomethacin co-treated with bisphenol A] results in increased expression of PRRG1 mRNA (PMID 28628672)
- [INS protein co-treated with Dexamethasone co-treated with 1-Methyl-3-isobutylxanthine co-treated with Indomethacin co-treated with bisphenol A] results in increased expression of PSMG2 mRNA (PMID 28628672)
- [INS protein co-treated with Dexamethasone co-treated with 1-Methyl-3-isobutylxanthine co-treated with Indomethacin co-treated with bisphenol A] results in increased expression of PSMG3-AS1 mRNA (PMID 28628672)
